Pathway figure: The key metabolic pathway in ‘Tianyuanhong’ during the stage of fruit color change
Paper: iTRAQ-based quantitative proteomic analysis reveals alterations in the metabolism of Actinidia arguta. Miaomiao Lin, et al. Sci Rep. 2017;7:5670. PMC5515984, F7
Automatic matches of the figure's words to Homo sapiens gene names (unchecked): TNFSF14
